Organism: Geobacter metallireducens GS-15
Source: RegPrecise 3
Regulator type: Transcription factor
Regulation mode: repressor
Size: 1 genes in 1 operons
Method: comparative genomics reconstruction; positions are relative to the first gene's start codon

Regulated operons:
- nrdJ. Site: GCCATACATATTGTGG at -101 (score 5). Genes: nrdJ (Gmet_1297): Ribonucleotide reductase of class II (coenzyme B12-dependent) (EC 1.17.4.1).

Regulon: NrdR regulon
Biological process: Deoxyribonucleotide biosynthesis
Effector: Deoxyribonucleotides
Regulator family: NrdR
Regulator locus tag: Gmet_1623
Regulog: NrdR - Desulfuromonadales
